Biuret (cpd03963) in ModelSEED biochemistry

formula C2H5N3O2, charge 0, mass 103.0; SMILES NC(=O)NC(N)=O; InChIKey OHJMTUPIZMNBFR-UHFFFAOYSA-N

Synonyms: (aminocarbonyl)urea; 2-imidodicarbonic diamide; allophanamide; carbamoylurea; carbamylurea; dicarbonimidic diamide; imidodicarbonic diamide; ureidoformamide

KEGG C06555; MetaCyc CPD-809; ChEBI 18138

Formed in:
- 2 H2O + Cyanuric acid => H+ + H2CO3 + Biuret (rxn03847, EC 3.5.2.15)
- NH3 + Allophanate => H2O + Biuret (rxn03849, EC 3.5.1.84)
- H2O + Cyanuric acid => CO2 + Biuret (rxn05057, EC 3.5.2.15)
- H+ [outside] + Biuret [outside] <=> H+ [inside] + Biuret [inside] (rxn12564)
- H+ + 1-carboxybiuret => CO2 + Biuret (rxn56902)
Consumed in:
- H2O + H+ + Biuret => CO2 + NH3 + Urea (rxn03848, EC 3.5.1.84)